Pathway figure: Novel development strategies and challenges for anti-Her2 antibody-drug conjugates
Paper: Novel development strategies and challenges for anti-Her2 antibody-drug conjugates. Xinling Zhang, et al. Antib Ther. 2022 Jan;5(1):18-29. PMC8826051, F1

Caption: Schematic representation of Her2 signaling pathway.
